BET4 (SGD:S000003568)
GO-CAM causal activity model. Organism: Saccharomyces cerevisiae S288C.

Annotated activities:
- BET4 has Rab geranylgeranyltransferase activity [direct assay: PMID 8756702]
- BET4 acts in protein geranylgeranylation [mutant phenotype: PMID 8232541]
- BET4 acts in protein targeting to membrane [mutant phenotype: PMID 8232541]
- BET4 acts in endoplasmic reticulum to Golgi vesicle-mediated transport [mutant phenotype: PMID 8232541]
Other statements:
- BET4 (located in cytosol) [high throughput direct assay: PMID 26928762]
- BET4 (located in peroxisome) [direct assay: PMID 27663510]
- BET4 (part of Rab-protein geranylgeranyltransferase complex) [direct assay: PMID 8756702]